Organism: Homo sapiens

Regulation collected from pathway and interaction resources:
CSNK2A1 (Casein kinase II subunit alpha) activates [this gene product] [BioGRID, HPRD, PhosphoNetworks, PhosphoSite, SIGNOR, iPTMnet, phosphoELM; PMID 19039329, 10715123, 15485924, 16083285, 17081983, 9054510, 97207017, 18257391]
CSNK2A2 (Casein kinase II subunit alpha') acts on [this gene product] [HPRD, PhosphoPoint, PhosphoSite, phosphoELM; PMID 10715123, 15485924, 16083285, 17081983, 9054510, 97207017]
MAP3K14 (Mitogen-activated protein kinase kinase kinase 14) acts on [this gene product] [PhosphoPoint, SPIKE; PMID 14743216, 17145710]
AKT1 (RAC-alpha serine/threonine-protein kinase) acts on [this gene product] [PhosphoSite, iPTMnet; PMID 25520193]
AR (Androgen receptor) regulates transcription of [this gene product] [HTRIdb; PMID 20610535]
Phosphorylation at Ser366 by CSNK2A1 [HPRD, KEA, PhosphoNetworks, PhosphoSite, SIGNOR, phosphoELM; PMID 10715123, 15485924, 16083285, 17081983, 9054510, 97207017, 18257391]; CSNK2A2 [HPRD, KEA, PhosphoSite, phosphoELM; PMID 10715123, 15485924, 16083285, 17081983, 9054510, 97207017]
Phosphorylation at Thr389 by AKT1 [PhosphoSite]
Binding partners, no direction known: GZMB [HINT, InnateDB; PMID 16178869, 17945310]; NCL [HINT, HPRD; PMID 12096904, 18292223]; PUF60 [HINT, SPIKE; PMID 17353931, 33961781]; [this gene product] [HINT, HPRD; PMID 15485924, 16387655, 18547518]

Intercellular roles and location: intracellular

Target: SSB
Identifier: P05455
Protein name: Lupus La protein